TRIP13: innate immunity interactions
Curated in InnateDB. Organism: Homo sapiens.

- MAD2L1BP interacts with TRIP13 (physical association). pull down, T cell, embryonic kidney cell line, PMID 16189514; affinity chromatography technology, PMID 16189514
- TRIP13 interacts with ARSA (physical association). two hybrid, PMID 21516116; two hybrid, PMID 25416956